Curated chemical-gene interactions, Comparative Toxicogenomics Database
Organism: Sus scrofa

Effects on cell and tissue processes:
- 3-(4-methylphenylsulfonyl)-2-propenenitrile inhibits the reaction [lipopolysaccharide, Escherichia coli O111 B4 inhibits the reaction [the compound results in increased positive regulation of vasoconstriction]], in Coronary Vessels (PMID 21375526)
- 3-(4-methylphenylsulfonyl)-2-propenenitrile inhibits the reaction [the compound results in increased positive regulation of vasoconstriction], in Coronary Vessels (PMID 21375526)
- lipopolysaccharide, Escherichia coli O111 B4 inhibits the reaction [the compound results in increased positive regulation of vasoconstriction], in Coronary Vessels (PMID 21375526)
- myricetin inhibits the reaction [the compound results in increased positive regulation of vasoconstriction], in Coronary Vessels (PMID 21375526)
- N-((3-(aminomethyl)phenyl)methyl)ethanimidamide inhibits the reaction [lipopolysaccharide, Escherichia coli O111 B4 inhibits the reaction [the compound results in increased positive regulation of vasoconstriction]], in Coronary Vessels (PMID 21375526)
- the compound results in increased positive regulation of vasoconstriction, in Coronary Vessels (PMID 21375526)
- quercetin 3-O-glucuronide inhibits the reaction [lipopolysaccharide, Escherichia coli O111 B4 inhibits the reaction [the compound results in increased positive regulation of vasoconstriction]], in Coronary Vessels (PMID 21375526)
- quercetin 3'-sulfate inhibits the reaction [lipopolysaccharide, Escherichia coli O111 B4 inhibits the reaction [the compound results in increased positive regulation of vasoconstriction]], in Coronary Vessels (PMID 21375526)
- Quercetin inhibits the reaction [lipopolysaccharide, Escherichia coli O111 B4 inhibits the reaction [the compound results in increased positive regulation of vasoconstriction]], in Coronary Vessels (PMID 21375526)
- Quercetin inhibits the reaction [the compound results in increased positive regulation of vasoconstriction], in Coronary Vessels (PMID 21375526)
- 2-Propanol inhibits the reaction [the compound results in increased vasoconstriction], in Saphenous Vein (PMID 25704409)
- the compound inhibits the reaction [the compound results in increased vasoconstriction], in Saphenous Vein (PMID 25704409)
- the compound results in increased vasoconstriction, in Coronary Vessels (PMID 20050852)
- the compound results in increased vasoconstriction, in Saphenous Vein (PMID 25704409)
- Quercetin promotes the reaction [the compound results in increased vasoconstriction], in Coronary Vessels (PMID 20050852)

Compound: Potassium Chloride (MeSH D011189)
